Osgin1
Organism: Mus musculus
Protein name: Oxidative stress-induced growth inhibitor 1

Receptors in cell-cell communication lists:
- Fgfr4 (Fibroblast growth factor receptor 4): listed by NicheNet v1; predicted